CBL-GRB2-LCP2-SHC1 complex
Homo sapiens, CORUM

The authors propose that the association of Grb2 and Shc with SLP-76 and Cbl may serve as a repository for Grb2 and Shc, regulating their association with Sos and subsequent activation of Ras.

Synonyms: SLP-76-Cbl-Grb2-Shc complex, Fc receptor gamma-R1 stimulated
Functions: immune response; cell surface receptor protein tyrosine kinase signaling pathway
Cell line: U937IF cells
Purification: coimmunoprecipitation
Reference: PMID 9716598

Subunits (4):
- SHC1 (SHC adaptor protein 1): SHC-transforming protein 1
- GRB2 (growth factor receptor bound protein 2): Growth factor receptor-bound protein 2
- CBL (Cbl proto-oncogene): E3 ubiquitin-protein ligase CBL
- LCP2 (lymphocyte cytosolic protein 2): Lymphocyte cytosolic protein 2
